Networks generated from genes altered in intestinal- and diffuse-type gastric cancer (GC)
Molecular Network Profiling in Intestinal- and Diffuse-Type Gastric Cancer. Shihori Tanabe, et al. Cancers (Basel). 2020 Dec;12(12):3833. PMC7765985, F2

Networks generated from genes altered in intestinal- and diffuse-type gastric cancer (GC). A total of 2815 IDs, which had significant difference between intestinal- and diffuse-type GC, were analyzed in Ingenuity Pathway Analysis (IPA); and Network 1 related to cancer, gastrointestinal disease, organismal injury and abnormalities is shown. (a) Network in intestinal-type GC; (b) Network in diffuse-type GC. A total of 463 direct relationships with three molecules (MYC, NTRK1, UBE2M) are shown in the network of biomarker-filtered genes in intestinal-type GC (c) and diffuse-type GC (d). From 613 genes biomarker-filtered (human, blood, cancer), 285 genes including MYC, NTRK1 and UBE2M are included in the network. All relationships were 609.

Text mining of the figure suggests these Homo sapiens genes: PAH, AN, RALA
